Signaling by adrenaline mediated by ADRB1 receptor via G-alpha-s (activatory) (Human)
GO-CAM causal activity model. Organism: Homo sapiens.
Gene products: ADCY6, ADRB1, GNAS

Activities in causal order:
1. beta1-adrenergic receptor activity, enabled by ADRB1 [direct assay: PMID 12391161]
   input: GNAS [PMID 12391161]
   occurs in: plasma membrane [GO_REF:0000024]
   part of: adenylate cyclase-activating G protein-coupled receptor signaling pathway (part of positive regulation of heart rate by epinephrine-norepinephrine) [PMID 12391161]
   small-molecule activator (+): (R)-adrenaline(1+)
   directly positively regulates (+) step 2 (GNAS G protein activity) [direct assay: PMID 37963465]

2. G protein activity, enabled by GNAS [direct assay: PMID 17110384]
   occurs in: cytoplasmic side of plasma membrane [PMID 12135370]
   part of: adenylate cyclase-activating G protein-coupled receptor signaling pathway [PMID 17110384]
   directly positively regulates (+) step 3 (ADCY6 adenylate cyclase activity) [direct assay: PMID 17110384]

3. adenylate cyclase activity, enabled by ADCY6 [direct assay: PMID 17916776, PMID 23842570]
   output: 3',5'-cyclic AMP [PMID 17916776, PMID 23842570]
   part of: adenylate cyclase-activating G protein-coupled receptor signaling pathway [PMID 17110384]